Curated chemical-gene interactions, Comparative Toxicogenomics Database
Organism: Cavia porcellus

The compound analog binds to protein:
- SIGMAR1 (PMID 11164383)

The compound binds to protein:
- SIGMAR1 (PMID 11164383)

Compound: BD 1008 (MeSH C085527)
